pyrazolanthrone
Oncorhynchus mykiss, Comparative Toxicogenomics Database, MeSH C432165

Interactions in context:
- pyrazolanthrone inhibits the reaction [Copper results in increased activity of CASP3 protein] (PMID 16672322)
- pyrazolanthrone inhibits the reaction [Copper results in increased activity of CASP7 protein] (PMID 16672322)
